Data on one enzyme class from the literature (BRENDA)

Chatterjee, B.; Truttmann, M. Fic and non-Fic AMPylases Protein AMPylation in metazoans (2021), Open Biology, 11, 210009 .
Organisms: Bartonella schoenbuchensis, Bartonella schoenbuchensis DSM 13525, Histophilus somni, Histophilus somni 2336, Homo sapiens, Legionella pneumophila
Natural substrates and products: ATP + [CDC42]-L-tyrosine -> diphosphate + [CDC42]-O-(5'-adenylyl)-L-tyrosine (AMPylation occurs at the conserved tyrosine residue Tyr32 in the switch I region of the CDC42) [Histophilus somni, Histophilus somni 2336]; ATP + [pRab1]-L-tyrosine -> diphosphate + [pRab1]-O-(5'-adenylyl)-L-tyrosine (AMPylates Rab1 on Tyr77, a conserved Tyr located in the switch II domain of the GTPase) [Legionella pneumophila]; ATP + [Rac1]-L-tyrosine -> diphosphate + [Rac1]-O-(5'-adenylyl)-L-tyrosine (AMPylation occurs at the conserved tyrosine residue Tyr32 in the switch I region of the Rac1) [Histophilus somni, Histophilus somni 2336]; ATP + [RhoA]-L-tyrosine -> diphosphate + [RhoA]-O-(5'-adenylyl)-L-tyrosine (AMPylation occurs at the conserved tyrosine residue Tyr34 in the switch I region of the RhoA) [Histophilus somni, Histophilus somni 2336]
Metals and ions: Mg2+ (maximal activity in the presence of Mn2+ or Mg2+. The active site-embedded residue Asp367 (HPFIDGNGR) coordinates a Mg2+ ion that bridges the alpha- and beta-phosphates of ATP during catalysis and is essential for catalysis) [Homo sapiens]; Mn2+ (maximal activity in the presence of Mn2+ or Mg2+) [Homo sapiens]
Function: malfunction (HYPE knock-down prevents the induction of the ATF-6 and PERK-dependent UPRER branches) [Homo sapiens]; physiological function (cytotoxicity is mediated by disruption of cytoskeletal regulation, repression of immune signalling pathways downstream of Rho GTPases) [Histophilus somni]; physiological function (the enzyme disrupts host intracellular vesicle transport and evades capture by lysosomes) [Legionella pneumophila]
Expression: up-regulated (endoplasmic reticulum stress elevates intracellular HYPE levels) [Homo sapiens]
Localisation: endoplasmic reticulum [Homo sapiens]
Post-translational modification: glycoprotein (N-glycosylated at Asn275) [Homo sapiens]
Variants: H348A (AMPylation-deficient mutant) [Homo sapiens]; H3717A (mutation of the conserved histidine residue (H3717A) in the IbpA Fic motif does not result in cytotoxicity) [Histophilus somni]
Subunits: dimer [Homo sapiens]

Truttmann, M.; Ploegh, H. rAMPing up stress signaling Protein AMPylation in Metazoans (2017), Trends Cell Biol., 27, 608-620 .
Organisms: Caenorhabditis elegans, Drosophila melanogaster, Histophilus somni, Histophilus somni 2336, Legionella pneumophila, Pasteurella multocida, Vibrio parahaemolyticus
Natural substrates and products: ATP + [CDC42]-L-tyrosine -> diphosphate + [CDC42]-O-(5'-adenylyl)-L-tyrosine [Histophilus somni, Histophilus somni 2336]; ATP + [Hsp-3]-L-threonine -> diphosphate + [Hsp-3]-O-(5'-adenylyl)-L-threonine (Hsp-3 is AMPylated on Thr176) [Caenorhabditis elegans]; ATP + [HSP70 chaperone Grp78/BiP]-L-threonine -> diphosphate + [HSP70 chaperone Grp78/BiP]-O-(5'-adenylyl)-L-threonine (the modified site is Thr366) [Drosophila melanogaster]; ATP + [pRab1]-L-tyrosine -> diphosphate + [pRab1]-O-(5'-adenylyl)-L-tyrosine (AMPylates Rab1 on Tyr77) [Legionella pneumophila]; ATP + [Rho]-L-threonine -> diphosphate + [Rho]-O-(5'-adenylyl)-L-threonine (modifies Thr35 in the switch I loop of small Rho GTPase) [Vibrio parahaemolyticus]
Substrates and products: AMPylation of human HSP40 and HSP70 as well as HSP-1 (in vitro) and Ssa2 (both in vitro and in vivo) is attributed to Fic-1 (E274G) activity [Caenorhabditis elegans]; the enzyme transfers AMP to Rho, Rac1 and Cdc42 [Pasteurella multocida]
Metals and ions: Ca2+ (the enzyme AMPylates the endoplasmic reticulum-resident HSP70 chaperone Grp78/BiP in a Ca2+-dependent manner) [Drosophila melanogaster]
Function: malfunction (Fic-1 knock-out worms are more susceptible to infection by Pseudomonas aeruginosa) [Caenorhabditis elegans]; malfunction (knock-out flies are insensitive to light stimuli due to a failure to activate postsynaptic neurons) [Drosophila melanogaster]; physiological function (AMPylation of Rab1b restricts binding of GTPase activating proteins (GAPs) and subsequent activation of Rab1b, thus locking Rab1b in the GTP-bound state. Simultaneously, AMPylation of Rab1b blocks downstream interactions with binding partners such as MICAL-3 and enhances retention of Rab1b at Legionella-containing vacuoles (LCVs) during infection) [Legionella pneumophila]; physiological function (limited role for Fic-1 mediated AMPylation in the regulation of endoplasmic reticulum homeostasis) [Caenorhabditis elegans]; physiological function (protein AMPylation, the covalent attachment of an adenosine 5'-monophosphate (AMP) residue to amino acid side chains using ATP as the donor, is a post-translational modification that is relevant for both normal and pathological cell signaling. In metazoans, single copies of fic-domain-containing AMPylases, the enzymes responsible for AMPylation, preferentially modify a set of dedicated targets and contribute to the perception of cellular stress and its regulation. Pathogenic bacteria can exploit AMPylation of eukaryotic target proteins to rewire host cell signaling machinery in support of their propagation and survival) [Vibrio parahaemolyticus]; physiological function (VopS-mediated AMPylation of Rho, Rac1 and Cdc42 impairs cellular signaling in several ways. The AMP moiety interferes with the binding of direct interaction partners, and also prevents E3 ubiquitin ligases from targeting these now non-functional AMPylated GTPases for proteolytic degradation. VopS also alters cellular immunity through inhibition of the pro-inflammatory NFkappaB signaling cascade, limits the generation of superoxide and attenuates Erk and JNK signaling. AMPylation of Rho GTPases further activates the pyrin-dependent inflammasome while inhibiting NLRC4-dependent inflammasome activation. As a direct consequence, the actin cytoskeleton collapses and cells rapidly die) [Vibrio parahaemolyticus]
Expression: up-regulated (the enzyme is expressed at low levels throughout the worm body, but is most pronounced in the adult germline and in embryonic cells) [Caenorhabditis elegans]
Localisation: cytoplasm [Caenorhabditis elegans]; endoplasmic reticulum [Drosophila melanogaster]; endoplasmic reticulum (the enzyme predominantly localizes to the ER-nuclear envelope continuum) [Caenorhabditis elegans]; extracellular [Legionella pneumophila]
Post-translational modification: glycoprotein (N-glycosylated on Asn288) [Drosophila melanogaster]; proteolytic modification (the enzyme is proteolytically processed) [Drosophila melanogaster]
Variants: E274G (animals that express the constitutively active Fic (E274G) mutant show enhanced tolerance to the Pseudomonas aeruginosa) [Caenorhabditis elegans]

Enzyme: EC 2.7.7.108: protein adenylyltransferase.
Chatterjee 2021, Protein: vbhT (E6Z0R3) [Bartonella schoenbuchensis, Bartonella schoenbuchensis DSM 13525]; ibpA (Q06277) [Histophilus somni, Histophilus somni 2336]; FICD (Q9BVA6) [Homo sapiens]; drrA (Q29ST3) [Legionella pneumophila]
Chatterjee 2021, Names used: DrrA [Legionella pneumophila]; FICD [Homo sapiens]; HypE [Homo sapiens]; IbpA [Histophilus somni]; SidM [Legionella pneumophila]; VbhT [Bartonella schoenbuchensis]
Truttmann 2017, Protein: fic-1 (Q23544) [Caenorhabditis elegans]; Fic (Q8SWV6) [Drosophila melanogaster]; ibpA (Q06277) [Histophilus somni, Histophilus somni 2336]; drrA (Q29ST3) [Legionella pneumophila]; vopS (Q87P32) (serotype O3:K6) [Vibrio parahaemolyticus]
Truttmann 2017, Names used: CG9523 [Drosophila melanogaster]; DrrA [Legionella pneumophila]; FIC-1 [Caenorhabditis elegans]; IbpA [Histophilus somni]; PfhB2 [Pasteurella multocida]; SidM [Legionella pneumophila]; VopS [Vibrio parahaemolyticus]